# TCF7L2 (transcription factor 7 like 2)

Organism: Homo sapiens
Source: HTRIdb
Content: experimentally verified transcription factor binding to human genes, grouped by technique and paper

Chromatin Immunoprecipitation, PMID 19784072 (2):
PLAUR, MYC

Electrophoretic Mobility Shift Assay, PMID 15853773 (1):
GLCE
